Pathway figure: 1H NMR Metabolomics Study of Spleen from C57BL/6 Mice Exposed to Gamma Radiation
Paper: 1H NMR Metabolomics Study of Spleen from C57BL/6 Mice Exposed to Gamma Radiation. X Xiao, et al. Metabolomics (Los Angel). 2016;6(1):1-11. PMC4807627, F4

Caption: Proposed metabolic pathway networks associated with the significantly altered metabolites after exposed to gamma radiation based on the findings from this work and the diverse metabolic fates depicted in the small molecule pathway database (SMPDB) (http://www.smpdb.ca/). Metabolites colored green are not detected.
